Regulation on tumor metastasis by Raf kinase inhibitory protein: New insight with reactive oxygen species signaling
Regulation on tumor metastasis by Raf kinase inhibitory protein: New insight with reactive oxygen species signaling. Chi-Tan Hu, et al. Tzu Chi Med J. 2021 Oct-Dec;33(4):332-338. PMC8532577, F2

A lot of metastatic factors and cytokines secreted in the tumor microenvironment can trigger various metastatic signal pathways most of them can be suppressed by Raf kinase inhibitory protein via associating with upstream signal molecules as indicated. According to what has been observed in the tetradecanoyl-phorbol-13-acetate-triggered pathway that activates mitogen-activated protein kinase through mitochondria reactive oxygen species-mediated heat shock protein 60 oxidation, Raf kinase inhibitory protein may be released upon oxidation of critical upstream signal molecules resulting in reactivation of downstream signaling for tumor progression. Solid lines: established pathway. Dashed line: a proposed pathway

Text mining of the figure suggests these Homo sapiens genes: HGF, EGF, SRC, STAT3, NOTCH1
